Caption: Proposed mechanism of ER stress-mediated induction of CAMP in human KC. A VDR-dependent pathway has been shown previously to regulate CAMP expression in human cells including KC (). In addition to the VDR-dependent pathway, ER stress regulates CAMP via a novel NF-κB-C/EBPα signal in human KC. Both pathways are likely to alternatively regulate CAMP expression depending upon cellular environments: e.g. non-stress versus low levels of stress. VDRE, VDR element; RXR, retinoid X receptor.
Paper: Regulation of Cathelicidin Antimicrobial Peptide Expression by an Endoplasmic Reticulum (ER) Stress Signaling, Vitamin D Receptor-independent Pathway. Kyungho Park, et al. J Biol Chem. 2011 Sep 30;286(39):34121-34130. PMC3190812, F8
Pathway figure: ER stress-mediated induction of CAMP in human KC
